Curated chemical-gene interactions, Comparative Toxicogenomics Database
Organism: Homo sapiens

The compound results in increased expression of mRNA:
- AKR1B10, AKR1C2, ASF1A, GCLC, GCLM, GPAT3, LIF, SLC7A11, SQSTM1, SRXN1 (PMID 26198647)

Compound: 1,2-diamino-4-nitrobenzene (MeSH C012277)
